Reaction: 5'-Deoxy-5-fluorocytidine (MNXM6115) = capecitabine (MNXM8368)
Not balanced or not checked.
Compounds:
- 5'-Deoxy-5-fluorocytidine (MNXM6115; chebi:80627), C9H12FN3O4, charge 0, SMILES C[C@H]1O[C@@H](N2C=C(F)C(N)=NC2=O)[C@H](O)[C@@H]1O
- capecitabine (MNXM8368; chebi:31348), C15H22FN3O6, charge 0, SMILES CCCCCOC(=O)NC1=NC(=O)N([C@@H]2O[C@H](C)[C@@H](O)[C@H]2O)C=C1F

The same reaction in each source database:
- ModelSEED: Capecitabine = 5'-Deoxy-5-fluorocytidine

Names: capecitabine hydrolase; carboxylesterase
EC numbers: 3.1.1.1 (carboxylesterase)
Source identifiers: ModelSEED rxn11748
MetaNetX MNXR136729
